Compound: 5-Methoxybenzimidazole
KEGG compound C22450
Also called: 5-Methoxy-1H-benzimidazole

[Properties]
* Formula: C8H8N2O
* Exact mass: 148.0637
* Mol weight: 148.16

[Reactions]
* S-Adenosyl-L-methionine + 5-Hydroxybenzimidazole <=> S-Adenosyl-L-homocysteine + 5-Methoxybenzimidazole (R12854, EC 2.1.1.405, 2.1.1.-)
* 5-Methoxybenzimidazole <=> 5-Methoxy-6-methylbenzimidazole (R12855)

[Pathways]
* Porphyrin metabolism (map00860)
* Metabolic pathways (map01100)

[Cross-references]
* CAS: 4887-80-3
* PubChem: 497619809
* PDB-CCD: 5OB[PDBj]
